legewie1 (SBML model, repository ICB-DCM/solverstudy)

Organism: Homo sapiens

Compartments: Cytosol (size 1) GO:0005829

Species
- APAF-1: symbol A; initial 20; UniProt O14727 APAF1
- APAF-1-Caspase 9 complex: symbol AC9; initial 0; UniProt O14727 APAF1; UniProt P55211 CASP9
- APAF-1-Caspase 9-XIAP complex: symbol AC9X; initial 0; UniProt O14727 APAF1; UniProt P55211 CASP9; UniProt P98170 XIAP
- APAF-1-Caspase 9 cleaved complex: symbol AC9_star; initial 0; UniProt O14727 APAF1; UniProt P55211 CASP9
- Apaf-1-Caspase 9 cleaved -XIAP complex: symbol AC9_starX; initial 0; UniProt O14727 APAF1; UniProt P55211 CASP9; UniProt P98170 XIAP
- Caspase 3: symbol C3; initial 200; UniProt P42574 CASP3
- Caspase 3 cleaved: symbol C3_star; initial 0; UniProt P42574 CASP3
- Caspase 3 cleaved - XIAP complex: symbol C3_starX; initial 0; UniProt P42574 CASP3; UniProt P98170 XIAP
- Caspase 9: symbol C9; initial 20; UniProt P55211 CASP9
- Caspase 9-XIAP complex: symbol C9X; initial 0; UniProt P55211 CASP9; UniProt P98170 XIAP
- Caspase 9 cleaved: symbol C9_star; initial 0; UniProt P55211 CASP9
- Caspase 9 cleaved-XIAP complex: symbol C9_starX; initial 0; UniProt P55211 CASP9; UniProt P98170 XIAP
- XIAP: symbol X; initial 40; UniProt P98170 XIAP

Reactions
1. Caspase 9 / Apaf-1 binding: APAF-1 + Caspase 9 <=> APAF-1-Caspase 9 complex
   rate = cytosol * (k1 * A * C9 - kb1 * AC9)
   GO:0005515
2. Caspase 9-Apaf-1 Xiap binding: APAF-1-Caspase 9 complex + XIAP <=> APAF-1-Caspase 9-XIAP complex
   rate = cytosol * (k10 * AC9 * X - k10b * AC9X)
   GO:0005515, GO:0043027
3. cleaved Caspase 9 XIAP binding: Caspase 9 cleaved + XIAP <=> Caspase 9 cleaved-XIAP complex
   rate = cytosol * (k11 * C9_star * X - k11b * C9_starX)
   GO:0005515, GO:0043027
4. cleaved Caspase 9-Apaf-1 XIAP binding: APAF-1-Caspase 9 cleaved complex + XIAP <=> Apaf-1-Caspase 9 cleaved -XIAP complex
   rate = cytosol * (k12 * AC9_star * X - k12b * AC9_starX)
   GO:0005515, GO:0043027
5. Caspase 9-Xiap Apaf-1 binding: Caspase 9-XIAP complex + APAF-1 <=> APAF-1-Caspase 9-XIAP complex
   rate = cytosol * (k13 * C9X * A - k13b * AC9X)
   GO:0005515
6. cleaved Caspase 9-Xiap Apaf-1 binding: Caspase 9 cleaved-XIAP complex + APAF-1 <=> Apaf-1-Caspase 9 cleaved -XIAP complex
   rate = cytosol * (k14 * C9_starX * A - k14b * AC9_starX)
   GO:0005515
7. cleaved Caspase 3-Xiap binding: Caspase 3 cleaved + XIAP <=> Caspase 3 cleaved - XIAP complex
   rate = cytosol * (k15 * C3_star * X - k15b * C3_starX)
   GO:0005515, GO:0043027
8. Apaf-1 turnover: (nothing) => APAF-1
   rate = cytosol * (k16prod - k16 * A)
   GO:0044257
9. Caspase 9 turnover: (nothing) => Caspase 9
   rate = cytosol * (k17prod - k17 * C9)
   GO:0044257
10. Xiap turnover: (nothing) => XIAP
   rate = cytosol * (k18prod - k18 * X)
   GO:0044257
11. Caspase 9-Xiap degradation: Caspase 9-XIAP complex => (nothing)
   rate = cytosol * k19 * C9X
   GO:0044257
12. Caspase 3 cleavage by Caspase 9: Caspase 3 + Caspase 9 => Caspase 3 cleaved + Caspase 9
   rate = cytosol * k2 * C3 * C9
   GO:0006919, GO:0030693, EC 3.4.22.62
13. Apaf-1-Caspase 9-Xiap degradation: APAF-1-Caspase 9-XIAP complex => (nothing)
   rate = cytosol * k20 * AC9X
   GO:0044257
14. Apaf-1-Caspase 9 degradation: APAF-1-Caspase 9 complex => (nothing)
   rate = cytosol * k21 * AC9
   GO:0044257
15. Caspase 3 turnover: (nothing) => Caspase 3
   rate = cytosol * (k22prod - k22 * C3)
   GO:0044257
16. Caspase 3 cleaved degradation: Caspase 3 cleaved => (nothing)
   rate = cytosol * k23 * C3_star
   GO:0044257
17. Caspase 3 cleaved-Xiap degradation: Caspase 3 cleaved - XIAP complex => (nothing)
   rate = cytosol * k24 * C3_starX
   GO:0044257
18. Caspase 9 cleaved-Xiap degradation: Caspase 9 cleaved-XIAP complex => (nothing)
   rate = cytosol * k25 * C9_starX
   GO:0044257
19. Caspase 9 cleaved degradation: Caspase 9 cleaved => (nothing)
   rate = cytosol * k26 * C9_star
   GO:0044257
20. Apaf-1 Caspase 9 cleaved degradation: APAF-1-Caspase 9 cleaved complex => (nothing)
   rate = cytosol * k27 * AC9_star
   GO:0044257
21. Apaf-1 Caspase 9 cleaved-Xiap degradation: Apaf-1-Caspase 9 cleaved -XIAP complex => (nothing)
   rate = cytosol * k28 * AC9_starX
   GO:0044257
22. Caspase 3 cleavage by Caspase 9-Apaf-1: Caspase 3 + APAF-1-Caspase 9 complex => Caspase 3 cleaved + APAF-1-Caspase 9 complex
   rate = cytosol * k3 * C3 * AC9
   GO:0006919
23. Caspase 9 cleavage by cleaved caspase 3: Caspase 9 + Caspase 3 cleaved => Caspase 9 cleaved + Caspase 3 cleaved
   rate = cytosol * k4 * C9 * C3_star
   EC 3.4.22.56, GO:0030693
24. Caspase 9 cleavage by cleaved caspase 3 when Apaf-1 is bound: APAF-1-Caspase 9 complex + Caspase 3 cleaved => APAF-1-Caspase 9 cleaved complex + Caspase 3 cleaved
   rate = cytosol * k5 * AC9 * C3_star
   EC 3.4.22.56, GO:0030693
25. Caspase 3 cleavage by cleaved Caspase 9: Caspase 3 + Caspase 9 cleaved => Caspase 3 cleaved + Caspase 9 cleaved
   rate = cytosol * k6 * C3 * C9_star
   EC 3.4.22.62, GO:0030693
26. Caspase 3 cleavage by cleaved Caspase 9 - Apaf-1: Caspase 3 + APAF-1-Caspase 9 cleaved complex => Caspase 3 cleaved + APAF-1-Caspase 9 cleaved complex
   rate = cytosol * k7 * C3 * AC9_star
   EC 3.4.22.62, GO:0030693
27. cleaved Caspase 9 Apaf-1 binding: Caspase 9 cleaved + APAF-1 <=> APAF-1-Caspase 9 cleaved complex
   rate = cytosol * (k8 * C9_star * A - k8b * AC9_star)
   GO:0005515
28. Caspase 9 Xiap binding: Caspase 9 + XIAP <=> Caspase 9-XIAP complex
   rate = cytosol * (k9 * C9 * X - k9b * C9X)
   GO:0043027, GO:0005515

Parameters
k1 = 0.002 per nM per sec; k10 = 0.001 per nM per sec; k10b = 0.001 sec inverse; k11 = 0.001 per nM per sec; k11b = 0.001 sec inverse; k12 = 0.001 per nM per sec; k12b = 0.001 sec inverse; k13 = 0.002 per nM per sec; k13b = 0.1 sec inverse; k14 = 0.002 per nM per sec; k14b = 0.1 sec inverse; k15 = 0.003 per nM per sec
k15b = 0.001 sec inverse; k16 = 0.001 sec inverse; k16prod = 0.02 nM per sec; k17 = 0.001 sec inverse; k17prod = 0.02 nM per sec; k18 = 0.001 sec inverse; k18prod = 0.04 nM per sec; k19 = 0.001 sec inverse; k2 = 5e-06 per nM per sec; k20 = 0.001 sec inverse; k21 = 0.001 sec inverse; k22 = 0.001 sec inverse
k22prod = 0.2 nM per sec; k23 = 0.001 sec inverse; k24 = 0.001 sec inverse; k25 = 0.001 sec inverse; k26 = 0.001 sec inverse; k27 = 0.001 sec inverse; k28 = 0.001 sec inverse; k3 = 0.00035 per nM per sec; k4 = 0.0002 per nM per sec; k5 = 0.0002 per nM per sec; k6 = 5e-05 per nM per sec; k7 = 0.0035 per nM per sec
k8 = 0.002 per nM per sec; k8b = 0.1 sec inverse; k9 = 0.001 per nM per sec; k9b = 0.001 sec inverse; kb1 = 0.1 sec inverse